Chromium picolinate Drug Metabolism (SMP0130534, PW132202)

Organism: Homo sapiens
Category: Metabolite Pathway / Metabolic

Summary:
Chromium picolinate is a drug that is not metabolized by the human body as determined by current research and biotransformer analysis. Chromium picolinate passes through the liver and is then excreted from the body mainly through the kidney.

Proteins:
Solute carrier organic anion transporter family member 1B1 (SLCO1B1, Q9Y6L6)

Compounds and other labels in the diagram:
Chromium; Liver

References:
PMID 29126136, PMID 10358072, PMID 10601278, PMID 10644574